Compound: (1->6)-alpha-D-Glucan containing a (1->3)-alpha-D-glucose branch
KEGG compound C22097

Properties:
Formula: (C18H30O15)n

Reactions:
Sucrose + Dextran <=> D-Fructose + (1->6)-alpha-D-Glucan containing a (1->3)-alpha-D-glucose branch (R12349, EC 2.4.1.362)

Cross-references:
PubChem: 384585155
